Relations of Homo sapiens LNCOG in Comparative Toxicogenomics Database, through Pathway Commons

LNCOG is affected by Aflatoxin B2 alpha [PMID 30157460]; N-Nitrosopyrrolidine [PMID 32234424]; S-(1,2-dichlorovinyl)-L-cysteine [PMID 35811015]; benzo[a]pyrene [PMID 32234424]; benzo[e]pyrene [PMID 30157460]; methapyrilene [PMID 30157460]; sodium arsenite [PMID 29301061].